Pathway figure: Representative modules of ESCC-related metabolic network
Paper: Integrative Pathway Analysis of Genes and Metabolites Reveals Metabolism Abnormal Subpathway Regions and Modules in Esophageal Squamous Cell Carcinoma. Chunquan Li, et al. Molecules. 2017 Oct;22(10):1599. PMC6151487, F5
Possible Homo sapiens genes, matched automatically to the figure's text: IDI1, DMGDH, GNMT, IDI2, FNTA, SPTLC2, ACAA2, ACAT2, AUH, HADHB, LDHA, TST, PC, BCAT2, CAT, AGXT2, BCKDHA, HAO2, GPT, HAO1, DBT, ASPA, PAH, ABAT, ACLY

Caption: The representative modules of ESCC-related metabolic network. (A) Module_4. (B) Module_1. (C) Module_7. Nodes with black borders are the differential genes or metabolites. Nodes near asterisk symbols represents ESCC prognostic genes.
